H2-Q1 (MGI:MGI:95928)
GO-CAM causal activity model. Organism: Mus musculus.

Annotated activities:
- H2-Q1 acts causally upstream of or within antigen processing and presentation [mutant phenotype: PMID 20038604]